acarbose biosynthetic gene cluster from Actinoplanes sp. SE50/110 (MIBiG BGC0000691)

Organism: Actinoplanes sp. SE50/110 (NCBI taxon 134676)
Biosynthetic class: saccharide
Locus: Y18523.4
Annotation: completeness unknown, quality questionable.

Compounds
acarbose: C25H43NO18, 645.2480 Da; SMILES C[C@@H]1[C@H]([C@@H]([C@H]([C@H](O1)O[C@@H]2[C@H](O[C@@H]([C@@H]([C@H]2O)O)O[C@@H]3[C@H](OC([C@@H]([C@H]3O)O)O)CO)CO)O)O)N[C@H]4C=C([C@H]([C@@H]([C@H]4O)O)O)CO; database ids pubchem:41774

Genes, in cluster order
asp.3.3 (CAJ81017.1; 402 aa, - strand): hypothetical protein
acbZ (CAJ81018.1; 1103 aa, + strand): alpha-amylase AcbZ. predicted role: biosynthetic, additional; domains Alpha-amylase
acbY (CAJ81019.1; 267 aa, - strand): ABC transporter permease protein AcbY
acbX (CAJ81020.1; 267 aa, - strand): ABC transporter permease protein AcbX
acbW (CAJ81021.1; 357 aa, - strand): ABC transporter ATP-binding protein AcbW. predicted role: transport
acbV (CAJ81022.1; 453 aa, + strand): dTDP-4-keto-6-deoxy-glucose 4-aminotransferase AcbV. predicted role: biosynthetic, additional; domain order Aminotran_3
acbU (CAJ81023.1; 492 aa, + strand): putative kinase (1-epi-valienol-7-phosphate 1-kinase) AcbU
acbS (CAJ81024.1; 709 aa, + strand): glycosyltransferase AcbS
acbR (CAJ81025.1; 363 aa, + strand): putative 1-epi-valienol-1,7-bisphosphate-1-adenylyltransferase AcbR. predicted role: biosynthetic, additional
acbP (CAJ81026.1; 195 aa, + strand): putative NUDIX hydrolase AcbP
acbI (CAJ81027.1; 734 aa, + strand): glycosyltransferase AcbI
acbJ (CAJ81028.1; 283 aa, + strand): putative hydrolase AcbJ. predicted role: biosynthetic, additional
acbQ (CAJ81029.1; 698 aa, + strand): putative acarbose 4-alpha-glucanotransferase AcbQ
acbK (CAD29481.2; 299 aa, + strand): acarbose 7-kinase AcbK. predicted role: biosynthetic, additional
acbM (CAD29482.2; 359 aa, + strand): 2-epi-5-epi-valiolone 7-kinase AcbM. predicted role: other
acbL (CAD29483.2; 366 aa, + strand): cyclitol dehydrogenase AcbL. predicted role: biosynthetic, additional
acbN (CAD29484.1; 251 aa, + strand): cyclitol oxidoreductase AcbN. predicted role: biosynthetic, additional; domain order PKS_KR
acbO (CAD29485.2; 270 aa, + strand): 2-epi-5-epi-valiolone-7-phosphate 2-epimerase AcbO
acbC (CAA77208.2; 384 aa, + strand): 2-epi-5-epi-valiolone synthase AcbC. predicted role: biosynthetic; domains ValA, salQ, DHQ_synthase
acbB (CAA77209.2; 320 aa, - strand): dTDP-glucose 4,6-dehydratase AcbB. predicted role: biosynthetic, additional; domain order NAD_binding_4
acbA (CAA77210.2; 303 aa, + strand): dTDP-glucose synthase AcbA. predicted role: biosynthetic, additional
acbE (CAJ81030.1; 1038 aa, - strand): acarbose resistent alpha-amylase AcbE. predicted role: biosynthetic, additional; domains Alpha-amylase; EC 3.2.1.1
acbD (CAJ81031.1; 724 aa, + strand): acarviose transferase (ATase) AcbD. predicted role: biosynthetic, additional; domains Alpha-amylase, Alpha-amylase_C; EC 2.4.1.19
acbG (CAJ81032.1; 263 aa, - strand): ABC transporter membrane protein AcbG. predicted role: transport
acbF (CAJ81033.1; 326 aa, - strand): ABC transporter membrane protein AcbF. predicted role: transport
AcbH (CAJ81034.1; 433 aa, - strand): ABC transporter binding protein AcbH. predicted role: biosynthetic, additional
asp3.1 (CAJ81035.1; 785 aa, + strand): putative galactocerebrosidase
asp3.2 (CAJ81036.1; 354 aa, + strand): putative xylanase

References: PMID 10196166, PMID 11443082, PMID 11937512, PMID 12681481, PMID 15808935